6-Deoxocastasterone (cpd14538) in ModelSEED biochemistry

formula C28H50O4, charge 0, mass 450.0; SMILES CC(C)[C@H](C)[C@@H](O)[C@H](O)[C@@H](C)[C@H]1CC[C@H]2[C@@H]3CC[C@H]4C[C@H](O)[C@H](O)C[C@]4(C)[C@H]3CC[C@]12C; InChIKey VXBLCLVRWCLEOX-BFYSZXNBSA-N

Synonyms: (22R,23R)-5alpha-campestane-2alpha,3alpha,22,23-tetraol; 6-deoxo-CS; deoxocastasterone

KEGG C15802; MetaCyc CPD-723; ChEBI 20712

Formed in:
- O2 + 2 H+ + 6-Deoxotyphasterol => H2O + 6-Deoxocastasterone (rxn07306)
- O2 + 6-Deoxotyphasterol => 6-Deoxocastasterone (rxn30929)
- O2 + 6-Deoxotyphasterol + Reduced flavin <=> H2O + H+ + Flavin + 6-Deoxocastasterone (rxn43758)
Consumed in:
- O2 + 2 H+ + 6-Deoxocastasterone => H2O + 6alpha-Hydroxy-castasterone (rxn07283, EC 1.14.-.-)
- O2 + 6-Deoxocastasterone => 6alpha-Hydroxy-castasterone (rxn30930)
- O2 + Reduced flavoprotein + 6-Deoxocastasterone <=> H2O + Oxidized flavoprotein + 6alpha-Hydroxy-castasterone (rxn39808)
- 2 O2 + 2 Reduced flavoprotein + 6-Deoxocastasterone <=> 3 H2O + 2 Oxidized flavoprotein + Castasterone (rxn40412)
- 3 O2 + 3 Reduced flavoprotein + 6-Deoxocastasterone <=> 4 H2O + Brassinolide + 3 Oxidized flavoprotein (rxn40424)
- O2 + 6-Deoxocastasterone + Reduced flavin <=> H2O + H+ + Flavin + 6alpha-Hydroxy-castasterone (rxn42548)
- O2 + 6-Deoxocastasterone + reduced [NADPH--hemoprotein reductase] <=> H2O + H+ + 6alpha-Hydroxy-castasterone + oxidized [NADPH--hemoprotein reductase] (rxn56805)
- 2 O2 + 6-Deoxocastasterone + 2 reduced [NADPH--hemoprotein reductase] <=> 3 H2O + 2 H+ + Castasterone + 2 oxidized [NADPH--hemoprotein reductase] (rxn56838)
- 2 O2 + 6-Deoxocastasterone + 2 Reduced flavin <=> 3 H2O + 2 H+ + 2 Flavin + Castasterone (rxn58599)